brassinolide
Danio rerio, Comparative Toxicogenomics Database, MeSH C023623

Effects on cell and tissue processes:
- brassinolide inhibits the reaction [Ethanol affects behavioral defense response], in Embryo, Nonmammalian (PMID 32668205)
- brassinolide inhibits the reaction [Ethanol affects embryo development], in Embryo, Nonmammalian (PMID 32668205)
- brassinolide inhibits the reaction [Ethanol affects embryo development], in Embryo, Nonmammalian, Egg Yolk (PMID 32668205)
- brassinolide inhibits the reaction [Ethanol affects eye development], in Embryo, Nonmammalian, Eye (PMID 32668205)
- brassinolide inhibits the reaction [[Ethanol affects glutathione metabolic process] which results in increased abundance of Glutathione Disulfide], in Embryo, Nonmammalian (PMID 32668205)
- brassinolide inhibits the reaction [Ethanol affects locomotion involved in locomotory behavior], in Embryo, Nonmammalian (PMID 32668205)
